sub (ZFIN:ZDB-GENE-070117-2392)
GO-CAM causal activity model. Organism: Danio rerio.

Annotated activities:
- ZDB-GENE-070117-2392 acts causally upstream of or within pelvic fin development [mutant phenotype: PMID 24173565]
- ZDB-GENE-070117-2392 acts causally upstream of or within otolith formation [mutant phenotype: PMID 9007244]
- ZDB-GENE-070117-2392 acts causally upstream of or within dorsal fin development [mutant phenotype: PMID 24173565]